Translation in Escherichia coli UTI89
Subsystem of iUTI89_1310, a genome-scale metabolic model of Escherichia coli UTI89. It holds 1 reaction and 1 gene.

- 2 H+ + Alpha-D-Ribose 5-phosphate + Uracil → H2O + Pseudouridine 5 phosphate C9H11N2O9P in the cytosol. Pseudouridylate synthase, encoded by rluD [UTI89_C2927].